Relations between molecules in a Homo sapiens pathway from HumanCyc.
These relations were computed from reaction records, so a cited paper may support only one of the underlying steps.

- IPMK catalyses a step that precedes the step catalysed by IPPK [PMID 12027805, 12084730, 12223481, 16293229, 17702752, 17705785]; ITPK1 [PMID 12223481, 16293229].
- ITPK1 catalyses a step that precedes the step catalysed by IPMK [PMID 11042108, 11226235, 12223481]; IPPK [PMID 8662638, 11042108, 12084730, 17616525, 17702752, 17705785 and 1 more].
- myo-inositol 1,3,4,5,6-pentakisphosphate is consumed under control of IPPK [PMID 12084730].
- Each of myo-inositol 1,3,4,6-tetrakisphosphate(8-), 1D-myo-inositol 1,3,4,5-tetrakisphosphate(8-) is consumed under control of IPMK [PMID 2906139, 12027805, 12223481, 16293229].
- 1D-myo-inositol 1,3,4-trisphosphate(6-) is consumed under control of ITPK1 [PMID 8662638, 11042108, 18272466].
- myo-inositol 1,3,4,5,6-pentakisphosphate is used to produce myo-inositol hexakisphosphate(12-).
- Each of myo-inositol 1,3,4,6-tetrakisphosphate(8-), 1D-myo-inositol 1,3,4,5-tetrakisphosphate(8-) is used to produce myo-inositol 1,3,4,5,6-pentakisphosphate.
- 1D-myo-inositol 1,3,4-trisphosphate(6-) is used to produce myo-inositol 1,3,4,6-tetrakisphosphate(8-) [PMID 2906139, 8662638, 11042108, 18272466]; 1D-myo-inositol 1,3,4,5-tetrakisphosphate(8-) [PMID 8662638, 11042108, 18272466].
- IPMK controls production of myo-inositol 1,3,4,5,6-pentakisphosphate [PMID 12223481, 16293229].
- IPPK controls production of myo-inositol hexakisphosphate(12-) [PMID 12084730, 17702752, 17705785].
- ITPK1 controls production of myo-inositol 1,3,4,6-tetrakisphosphate(8-) [PMID 8662638, 11042108, 11909533, 18272466]; 1D-myo-inositol 1,3,4,5-tetrakisphosphate(8-) [PMID 8662638, 11042108, 18272466].

Genes (3): IPMK, IPPK, ITPK1
Small molecules (5): 1D-myo-inositol 1,3,4,5-tetrakisphosphate(8-); 1D-myo-inositol 1,3,4-trisphosphate(6-); myo-inositol 1,3,4,5,6-pentakisphosphate; myo-inositol 1,3,4,6-tetrakisphosphate(8-); myo-inositol hexakisphosphate(12-)

Pathway: 1D-myo-inositol hexakisphosphate biosynthesis V (from Ins(1,3,4)P3)